Left side:
- all-trans-retinal: CHEBI:17898; formula C20H28O, charge 0; SMILES CC1=C(/C=C/C(C)=C/C=C/C(C)=C/C=O)C(C)(C)CCC1
- reduced [NADPH--hemoprotein reductase]: GENERIC:11964; reactive part FMNH2 (CHEBI:57618)
- O2 [dioxygen]: CHEBI:15379; formula O2, charge 0; SMILES O=O
Right side:
- all-trans-retinoate: CHEBI:35291; formula C20H27O2, charge -1; SMILES CC1=C(/C=C/C(C)=C/C=C/C(C)=C/C(=O)[O-])C(C)(C)CCC1
- oxidized [NADPH--hemoprotein reductase]: GENERIC:11965; reactive part FMN (CHEBI:58210)
- H2O [water]: CHEBI:15377; formula H2O, charge 0; SMILES O
- 2 x H(+) [hydron]: CHEBI:15378; formula H, charge 1; SMILES [H+]
Reaction SMILES (left to right): [H]C(=O)/C=C(C)/C=C/C=C(C)/C=C/C1=C(C)CCCC1(C)C.CC1=C(C)C=C2C(=C1)NC1=C(NC(=O)NC1=O)N2C[C@H](O)[C@H](O)[C@H](O)COP(=O)([O-])[O-].O=O>>CC1=C(/C=C/C(C)=C/C=C/C(C)=C/C(=O)[O-])C(C)(C)CCC1.CC1=C(C)C=C2C(=C1)/N=C1/C(=O)[N-]C(=O)N=C1N2C[C@H](O)[C@H](O)[C@H](O)COP(=O)([O-])[O-].[H]O[H].[H+].[H+]
Status: approved, chemically balanced.

Enzymes curated in Swiss-Prot (29 proteins, 15 organisms):
- Homo sapiens (Human): CYP1A1, Cytochrome P450 1A1 (P04798; physiological direction left-to-right; experimental; PMID:10681376); CYP1A2, Cytochrome P450 1A2 (P05177; physiological direction left-to-right; experimental; PMID:10681376); CYP1B1, Cytochrome P450 1B1 (Q16678; physiological direction left-to-right; experimental; PMID:10681376)
- Mus musculus (Mouse): Cyp1a1, Cytochrome P450 1A1 (P00184; physiological direction left-to-right; by similarity); Cyp1a2, Cytochrome P450 1A2 (P00186; physiological direction left-to-right; by similarity); Cyp1b1, Cytochrome P450 1B1 (Q64429; physiological direction left-to-right; experimental; PMID:15258110)
- Rattus norvegicus (Rat): Cyp1a1, Cytochrome P450 1A1 (P00185; physiological direction left-to-right; by similarity); Cyp1a2, Cytochrome P450 1A2 (P04799; physiological direction left-to-right; by similarity); Cyp1b1, Cytochrome P450 1B1 (Q64678; physiological direction left-to-right; by similarity); CYP2J4, Cytochrome P450 2J4 (Q9QXF7; physiological direction left-to-right; experimental; PMID:9606960)
- Balaenoptera acutorostrata (Common minke whale) (Balaena rostrata): CYP1A2, Cytochrome P450 1A2 (Q3LFT9; physiological direction left-to-right; by similarity); CYP1A1, Cytochrome P450 1A1 (Q3LFU0; physiological direction left-to-right; by similarity)
- Callithrix jacchus (White-tufted-ear marmoset) (Simia Jacchus): CYP1A2, Cytochrome P450 1A2 (O77810; physiological direction left-to-right; by similarity)
- Canis lupus familiaris (Dog) (Canis familiaris): CYP1A1, Cytochrome P450 1A1 (P56590; physiological direction left-to-right; by similarity); CYP1A2, Cytochrome P450 1A2 (P56592; physiological direction left-to-right; by similarity)
- Cavia porcellus (Guinea pig): CYP1A1, Cytochrome P450 1A1 (Q06367; physiological direction left-to-right; by similarity); CYP1A2, Cytochrome P450 1A2 (Q64391; physiological direction left-to-right; by similarity)
- Felis catus (Cat) (Felis silvestris catus): CYP1A2, Cytochrome P450 1A2 (Q5KQT6; physiological direction left-to-right; by similarity); CYP1A1, Cytochrome P450 1A1 (Q5KQT7; physiological direction left-to-right; by similarity)
- Macaca fascicularis (Crab-eating macaque) (Cynomolgus monkey): CYP1A2, Cytochrome P450 1A2 (O77809; physiological direction left-to-right; by similarity); CYP1A1, Cytochrome P450 1A1 (P33616; physiological direction left-to-right; by similarity)
- Macaca fuscata fuscata (Japanese macaque): CYP1A2, Cytochrome P450 1A2 (Q4H4C3; physiological direction left-to-right; by similarity)
- Macaca mulatta (Rhesus macaque): CYP1A1, Cytochrome P450 1A1 (Q6GUR1; physiological direction left-to-right; by similarity)
- Mesocricetus auratus (Golden hamster): CYP1A2, Cytochrome P450 1A2 (P24453; physiological direction left-to-right; by similarity); CYP1A1, Cytochrome P450 1A1 (Q00557; physiological direction left-to-right; by similarity)
- Oryctolagus cuniculus (Rabbit): CYP1A2, Cytochrome P450 1A2 (P00187; physiological direction left-to-right; by similarity); CYP1A1, Cytochrome P450 1A1 (P05176; physiological direction left-to-right; by similarity)
- Ovis aries (Sheep): CYP1A1, Cytochrome P450 1A1 (P56591; physiological direction left-to-right; by similarity)
- Pongo abelii (Sumatran orangutan) (Pongo pygmaeus abelii): CYP1A2, Cytochrome P450 1A2 (Q5RBQ1; physiological direction left-to-right; by similarity)

Literature: PMID:10681376, PMID:9606960

These participants make up RHEA:42088: all-trans-retinal + reduced [NADPH--hemoprotein reductase] + O2 = all-trans-retinoate + oxidized [NADPH--hemoprotein reductase] + H2O + 2 H(+)
